MNXR103277: PSSA1 hs 16 0 18 1

Reaction: Phosphatidylcholine (homo sapiens, C16:0, C18:1) cytosol (MNXM147275) + L-serine (MNXM737787) = Ps hs 16 0 18 1 (MNXM148480) + choline (MNXM90)
Not balanced or not checked.
Compounds:
- Phosphatidylcholine (homo sapiens, C16:0, C18:1) cytosol (MNXM147275; biggM:pchol_hs_16_0_18_1)
- L-serine (MNXM737787; chebi:33384), C3H7NO3, charge 0, SMILES [NH3+][C@@H](CO)C(=O)[O-]
- Ps hs 16 0 18 1 (MNXM148480; biggM:ps_hs_16_0_18_1)
- choline (MNXM90; chebi:15354), C5H14NO, charge 1, SMILES C[N+](C)(C)CCO

The same reaction in each source database:
- BiGG PSSA1_hs_16_0_18_1 (PSSA1 hs 16 0 18 1): L-Serine + Phosphatidylcholine (homo sapiens, C16:0, C18:1) cytosol = Choline C5H14NO + Ps hs 16 0 18 1[c]
